# Isogloboside SO3-Gal-iGb4Cer (d18:0)

SwissLipids class SLM:000758288.
Synonyms: SO3-3beta-D-Gal-(1->3)-beta-D-GalNAc-(1->3)-alpha-D-Gal-(1->3)-beta-D-Gal-(1->4)-beta-D-Glc-(1<->1')-ceramide(d18:0)
Parent class: Isogloboside SO3-Gal-iGb4Cer
Formula: C51H90N2O31SR
SMILES: O([C@@H]1[C@H](O[C@@H](OC[C@@H]([C@@H](CCCCCCCCCCCCCCC)O)NC(=O)*)[C@@H]([C@H]1O)O)CO)[C@@H]2O[C@@H]([C@@H]([C@@H]([C@H]2O)O[C@H]3O[C@@H]([C@@H]([C@@H]([C@H]3O)O[C@H]4[C@@H]([C@H]([C@H]([C@@H](CO)O4)O)O[C@H]5[C@@H]([C@H]([C@H]([C@@H](CO)O5)O)OS(=O)(=O)[O-])O)NC(C)=O)O)CO)O)CO
ChEBI: CHEBI:141165
Lipid structures in the class: 85